Sushi domain containing
Organism: Homo sapiens
Source: HGNC, mainclass

Members (57):
1. ACAN, APOH, BCAN, C1R, C1RL, C1S, C2, C4BPA, C4BPB, C6, C7, CD46, CD55, CFB, CFH, CFHR1, CFHR2, CFHR3, CFHR4, CFHR5, CR1, CR1L, CR2, CSMD1, CSMD2, CSMD3, F13B, FBLN7, GABBR1, HP, HPR, IL15RA, IL2RA, MASP1, MASP2, NCAN, PAMR1, PAPPA, PAPPA2, SELE, SELL, SELP, SEZ6, SEZ6L, SEZ6L2, SNED1, SRPX, SRPX2, SUSD1, SUSD2
2. SUSD3, SUSD4, SUSD5, SUSD6, SVEP1, TPO, VCAN